Olfr352 (MGI:MGI:3030186)
GO-CAM causal activity model. Organism: Mus musculus.

Annotated activities:
- Or1j20 acts causally upstream of or within sensory perception of smell [sequence alignment: PMID 14611657]
- Or1j20 acts causally upstream of or within G protein-coupled receptor signaling pathway [sequence alignment: PMID 14611657]
- Or1j20 has olfactory receptor activity [sequence alignment: PMID 14611657]
Other statements:
- Or1j20 (located in membrane) [sequence alignment: PMID 14611657]